# RSc1790 regulon

Organism: Ralstonia eutropha H16
Source: RegPrecise 3
Regulator type: Transcription factor
Regulation mode: repressor
Size: 6 genes in 1 operons
Method: comparative genomics reconstruction; positions are relative to the first gene's start codon

Regulated operons:
- RSc1790-RSc1791-RSc1792-RSc1793-RSc1794-RSc1795. Site: CAATGAAAACGTTTTCATCC at -2 (score 6.7). Genes: RSc1790 (H16_B1599): Predicted sugar utilization transcriptional regulator, LacI family; RSc1791 (H16_B1600): Predicted sugar ABC transporter, substrate-binding protein; RSc1792 (H16_B1601): Predicted sugar ABC transporter, permease protein 1; RSc1793 (H16_B1602): Predicted sugar ABC transporter, permease protein 2; RSc1794 (H16_B1603): Predicted sugar ABC transporter, ATP-binding protein; RSc1795 (H16_B1604): 3',5'-cyclic-nucleotide phosphodiesterase (EC 3.1.4.17).

Biological process: Sugar utilization
Regulator family: LacI
Regulator locus tag: H16_B1599
Regulog: RSc1790 - Ralstonia
